Organism: Paraburkholderia phymatum (strain DSM 17167 / CIP 108236 / LMG 21445 / STM815) (Burkholderia phymatum)

Sub-pathway: L-histidine from 5-phospho-alpha-D-ribose 1-diphosphate
Step 1 of 9: ATP phosphoribosyltransferase regulatory subunit, gene hisZ (Bphy_1410), UniProt B2JIU1
  Location: Cytoplasm
  Function: Required for the first step of histidine biosynthesis. May allow the feedback regulation of ATP phosphoribosyltransferase activity by histidine.
  Evidence for the pathway: by sequence model
Step 4 of 9: 1-(5-phosphoribosyl)-5-[(5-phosphoribosylamino)methylideneamino] imidazole-4-carboxamide isomerase, gene hisA (Bphy_2754), UniProt B2JHY0, EC 5.3.1.16
  1-(5-phospho-beta-D-ribosyl)-5-[(5-phospho-beta-D-ribosylamino)methylideneamino]imidazole-4-carboxamide = 5-[(5-phospho-1-deoxy-D-ribulos-1-ylimino)methylamino]-1-(5-phospho-beta-D-ribosyl)imidazole-4-carboxamide [RHEA:15469]
  Location: Cytoplasm
  Evidence for the pathway: by sequence model
Step 5 of 9: Imidazole glycerol phosphate synthase subunit HisF, gene hisF (Bphy_2753), UniProt B2JHX9, EC 4.3.2.10
  5-[(5-phospho-1-deoxy-D-ribulos-1-ylimino)methylamino]-1-(5-phospho-beta-D-ribosyl)imidazole-4-carboxamide + L-glutamine = D-erythro-1-(imidazol-4-yl)glycerol 3-phosphate + 5-amino-1-(5-phospho-beta-D-ribosyl)imidazole-4-carboxamide + L-glutamate + H(+) [RHEA:24793]
  Location: Cytoplasm
  Function: IGPS catalyzes the conversion of PRFAR and glutamine to IGP, AICAR and glutamate. The HisF subunit catalyzes the cyclization activity that produces IGP and AICAR from PRFAR using the ammonia provided by the HisH subunit.
  Evidence for the pathway: by sequence model
Step 6 of 9: Imidazoleglycerol-phosphate dehydratase, gene hisB (Bphy_2757), UniProt B2JHY3, EC 4.2.1.19
  D-erythro-1-(imidazol-4-yl)glycerol 3-phosphate = 3-(imidazol-4-yl)-2-oxopropyl phosphate + H2O [RHEA:11040]
  Location: Cytoplasm
  Evidence for the pathway: by sequence model

Pathway: L-histidine biosynthesis (amino-acid biosynthesis) in Paraburkholderia phymatum (strain DSM 17167 / CIP 108236 / LMG 21445 / STM815) (Burkholderia phymatum).
